MNXR119348: (3S)-3-amino-3-(3-chloro-4-hydroxyphenyl)propanoyl-[peptidyl-carrier protein SgcC2] monooxygenase

Reaction: FADH2 + (S)-3-chloro-beta-tyrosyl-[SgcC2] + 2 H(+) + O2 = FAD + (S)-3-chloro-5-hydroxy-beta-tyrosyl-[SgcC2] + H2O
Mass and charge balanced.
Compounds:
- FADH2 (MNXM1105762; chebi:58307), C27H33N9O15P2, charge -2, SMILES CC1=CC2=C(C=C1C)N(C[C@H](O)[C@H](O)[C@H](O)COP(=O)([O-])OP(=O)([O-])OC[C@H]1O[C@@H](N3C=NC4=C3N=CN=C4N)[C@H](O)[C@@H]1O)C1=C(N2)C(=O)NC(=O)N1
- (S)-3-chloro-beta-tyrosyl-[SgcC2] (MNXM164004; metacycM:SgcC2-3-chloro-beta-tyrosine), C23H34ClN4O10PS*2, charge 0, SMILES [*]N[C@@H](COP(=O)([O-])OCC(C)(C)[C@@H](O)C(=O)NCCC(=O)NCCSC(=O)C[C@H]([NH3+])C1=CC(Cl)=C(O)C=C1)C([*])=O
- H(+) (MNXM1; mnx:PROTON), H, charge 1, SMILES [H+]
- O2 (MNXM735438; chebi:15379), O2, charge 0, SMILES O=O
- FAD (MNXM1364149; chebi:57692), C27H33N9O15P2, charge 0, SMILES CC1=CC2=C(C=C1C)N(C[C@H](O)[C@H](O)[C@H](O)COP(=O)(O)OP(=O)(O)OC[C@H]1O[C@@H](N3C=NC4=C3N=CN=C4N)[C@H](O)[C@@H]1O)C1=NC(=O)NC(=O)C1=N2
- (S)-3-chloro-5-hydroxy-beta-tyrosyl-[SgcC2] (MNXM165367; metacycM:SgcC2-3-chloro-5-hydroxy-beta-tyrosine), C23H34ClN4O11PS*2, charge 0, SMILES [*]N[C@@H](COP(=O)([O-])OCC(C)(C)[C@@H](O)C(=O)NCCC(=O)NCCSC(=O)C[C@H]([NH3+])C1=CC(O)=C(O)C(Cl)=C1)C([*])=O
- H2O (WATER; mnx:WATER), H2O, charge 0, SMILES [H]O[H]
EC numbers: 1.14.14.15 ((3S)-3-amino-3-(3-chloro-4-hydroxyphenyl)propanoyl-[peptidyl-carrier protein SgcC2] monooxygenase)

The same reaction in each source database:
- MetaCyc RXN-15398: (S)-3-chloro-beta-tyrosyl-[SgcC2] + FADH2 + dioxygen => (S)-3-chloro-5-hydroxy-beta-tyrosyl-[SgcC2] + FAD + H2O + H+
- ModelSEED rxn45125: O2 + FADH2 + SgcC2-3-chloro-beta-tyrosine = H2O + FAD + SgcC2-3-chloro-5-hydroxy-beta-tyrosine
